# alpha-pinene monooxygenase
EC 1.14.13.155
Class: Oxidoreductases > Acting on paired donors, with incorporation or reduction of molecular oxygen > With NADH or NADPH as one donor, and incorporation of one atom of oxygen into the other donor
Systematic name: (-)-alpha-pinene,NADH:oxygen oxidoreductase

Reaction:
  (-)-alpha-pinene + NADH + H+ + O2 = alpha-pinene oxide + NAD+ + H2O

Substrates:
  (-)-alpha-pinene; NADH; H+; O2

Products:
  alpha-pinene oxide; NAD+; H2O

Comment:
  Involved in the catabolism of alpha-pinene.

History:
  EC 1.14.13.155 created 2012

References:
  Colocousi A Saqib KM and Leak DJ. Mutants of Pseudomonas fuorescence NCIMB 11671 defective in the catabolism of alpha-pinene. Appl Microbiol Biotechnol 45:822-830 (1996)
